# ML349
Type: synthetic organic

Targets:
1. lysophospholipase 2 [LYPLA2] (inhibitor, inhibition, selective; pKi 6.9; human; PMID 28197315)
2. lysophospholipase 2 [LYPLA2] (inhibitor, inhibition, selective; pKi 6.6; human; PMID 25558349)